Curated chemical-gene interactions, Comparative Toxicogenomics Database
Organism: organism not stated

The compound results in decreased activity of protein:
- MAOB (PMID 21777011)

Compound: safinamide (MeSH C092797)
